Pathway figure: Role of Erythrocyte-released ATP in the Regulation of Microvascular Oxygen Supply in Skeletal Muscle
Paper: Role of Erythrocyte-released ATP in the Regulation of Microvascular Oxygen Supply in Skeletal Muscle. Mary L. Ellsworth, et al. Acta Physiol (Oxf). ;216(3):265-276. PMC4738179, F2

Caption: Under this model, when tissue O2 levels fall, O2 is released from haemoglobin contained within circulating erythrocytes. The fall in haemoglobin oxygen saturation results in a conformational change in haemoglobin and subsequent activation of the heterotrimeric G-protein, Gi. In this pathway activation of Gi stimulates adenylyl cyclase (AC) activity resulting in increases in 3′5′-adenosine monophosphate (cAMP), activation of protein kinase A (PKA) and the cystic fibrosis transmembrane conductance regulator (CFTR). The final conduit for ATP release in response to exposure to low O2 is pannexin 1. The cAMP required for ATP release is hydrolyzed by phosphodiesterase 3 (PDE3B). Released ATP binds to purinergic receptors (PR) on the endothelium (Endo) stimulating production of vasodilators that cause both local relaxation of vascular smooth muscle (SMC) and dilation that is conducted to upstream resistance vessels. (+) = activation.
